Reaction: 2 H+ + 2 NADPH + 2,5-Diaziridinyl-1,4-benzoquinone <-> 2 NADP+ + 2,5-Diaziridinyl-hydroquinone (SABIO-RK)

Rattus norvegicus: thioredoxin-disulfide reductase (EC 1.8.1.9), Txnrd1 (O89049). Source: Interactions of quinones with thioredoxin reductase: a challenge to the antioxidant role of the mammalian selenoprotein (PMID 14604985).
  - 2,5-Diaziridinyl-1,4-benzoquinone + NADPH + H+ => NADP+ + 2,5-Diaziridinyl-hydroquinone; rate law Ping Pong; recombinant; pH 7, 25 °C; kcat/Km(2,5-Diaziridinyl-1,4-benzoquinone) 5500 ± 700 M^-1 s^-1, kcat 0.15 ± 0.01 s^-1, concentration(2,5-Diaziridinyl-1,4-benzoquinone) 0 to 5e-05 M